Enzyme class EC 1.6.99.-: Oxidoreductases > Acting on NADH or NADPH > With other acceptors

Members:

- EC 1.6.99.1: NADPH dehydrogenase. A + NADPH + H(+) = AH2 + NADP(+)
- EC 1.6.99.2: Transferred entry: 1.6.5.2 (NAD(P)H dehydrogenase (quinone))
- EC 1.6.99.3: Deleted entry
- EC 1.6.99.4: Transferred entry: 1.18.1.2 (ferredoxin--NADP(+) reductase)
- EC 1.6.99.5: Transferred entry: 1.6.5.11 (Transferred entry: 1.6.5.9)
- EC 1.6.99.6: Transferred entry: 1.6.5.10 (NADPH dehydrogenase (quinone))
- EC 1.6.99.7: Transferred entry: 1.5.1.34 (6,7-dihydropteridine reductase)
- EC 1.6.99.8: Transferred entry: 1.16.1.3 (Deleted entry)
- EC 1.6.99.9: Transferred entry: 1.16.1.4 (Deleted entry)
- EC 1.6.99.10: Transferred entry: 1.5.1.34 (6,7-dihydropteridine reductase)
- EC 1.6.99.11: Transferred entry: 1.16.1.5 (Deleted entry)
- EC 1.6.99.12: Transferred entry: 1.16.1.6 (cyanocobalamin reductase)
- EC 1.6.99.13: Transferred entry: 1.16.1.7 (ferric-chelate reductase (NADH))
- EC 1.6.99.n1: Transferred entry: 1.5.1.40 (8-hydroxy-5-deazaflavin:NADPH oxidoreductase)
